MNXR203213: reaction in the MetaNetX namespace

Reaction: an aliphatic sulfonate (MNXM1561390) + 2 oxidized [4Fe-4S]-[ferredoxin] (MNXM1563418) + H2O (WATER) = 2 reduced [4Fe-4S]-[ferredoxin] (MNXM1563419) + an aldehyde (MNXM277) + sulfite (MNXM726339)
Not balanced or not checked.

The same reaction in each source database:
- Rhea 80647: an aliphatic sulfonate + 2 oxidized [4Fe-4S]-[ferredoxin] + H2O = 2 reduced [4Fe-4S]-[ferredoxin] + an aldehyde + sulfite + 3 H(+)
